Pathway: D-galactose 6-phosphate degradation
Organism: Streptococcus equi subsp. zooepidemicus (strain MGCS10565)

Class: Carbohydrate metabolism

Sub-pathway: D-tagatose 6-phosphate from D-galactose 6-phosphate
Step 1 of 1: Galactose-6-phosphate isomerase subunit LacA, gene lacA (Sez_0453), UniProt B4U1F8, EC 5.3.1.26
  aldehydo-D-galactose 6-phosphate = keto-D-tagatose 6-phosphate [RHEA:13033]
  Evidence for the pathway: by sequence model
Step 1 of 1: Galactose-6-phosphate isomerase subunit LacB, gene lacB (Sez_0454), UniProt B4U1F9, EC 5.3.1.26
  aldehydo-D-galactose 6-phosphate = keto-D-tagatose 6-phosphate [RHEA:13033]
  Evidence for the pathway: by sequence model
